18:3 cholesteryl ester (cpd29069) in ModelSEED biochemistry

formula C45H74O2, charge 0, mass 647.078; SMILES CC/C=C\C/C=C\C/C=C\CCCCCCCC(=O)O[C@H]1CC[C@@]2(C)C(=CC[C@H]3[C@@H]4CC[C@H]([C@H](C)CCCC(C)C)[C@@]4(C)CC[C@@H]32)C1; InChIKey FYMCIBHUFSIWCE-WVXFKAQASA-N

Synonyms: (3beta)-cholest-5-en-3-yl (9Z,12Z,15Z)-octadeca-9,12,15-trienoate; (9Z,12Z,15Z-octadecatrienoyl)-cholesterol; 18:3(9Z,12Z,15Z)-CE; CE(18:3(9Z,12Z,15Z)); CE(18:3); cholest-5-en-3B-yl (9Z,12Z,15Z-octadecatrienoate); cholesteryl (9Z,12Z,15Z)-octadeca-9,12,15-trienoate; cholesteryl ester 18:3

ChEBI 84341

Formed in:
- Cholesterol + alpha-Linolenoyl-CoA <=> CoA + 18:3 cholesteryl ester (rxn52323)
- Cholesterol + 1-16:0-2-18:3-phosphatidylcholine <=> 1-Palmitoylglycerophosphocholine + 18:3 cholesteryl ester (rxn53518)